Drug: Delmadinone acetate (USAN)
KEGG drug D03675

[Properties]
* Formula: C23H27ClO4
* Exact mass: 402.1598
* Mol weight: 402.91

[Efficacy]
* Androgen receptor antagonist

[Targets]
* NR3C4 (AR)

[Pathways of the targets]
* Oocyte meiosis (hsa04114)

[Class]
* Antineoplastic
* DG01591  Androgen receptor antagonist

[Classification]
* Drug groups > Antineoplastic > DG01591  Androgen receptor antagonist > DG02935  Delmadinone
* Target-based classification of drugs > Nuclear receptors > Estrogen like receptors > 3-Ketosteroid receptor > NR3C4 (AR)

[Comment]
* Progestin
* Chemical structure group: DG02935

[Cross-references]
* CAS: 13698-49-2
* PubChem: 17397771
* LigandBox: D03675
* J-GLOBAL: J8.444A
